RHEA:61148: myricetin 3-O-alpha-L-rhamnoside + UDP-alpha-D-glucose = myricetin 3-O-[beta-D-glucosyl-(1->2)-alpha-L-rhamnoside] + UDP + H(+)

Left side:
- myricetin 3-O-alpha-L-rhamnoside [myricitrin(1−)]: CHEBI:144432; formula C21H19O12, charge -1; SMILES C[C@@H]1O[C@@H](Oc2c(-c3cc(O)c(O)c(O)c3)oc3cc([O-])cc(O)c3c2=O)[C@H](O)[C@H](O)[C@H]1O
- UDP-alpha-D-glucose [UDP-α-D-glucose(2−)]: CHEBI:58885; formula C15H22N2O17P2, charge -2; SMILES O=c1ccn([C@@H]2O[C@H](COP(=O)([O-])OP(=O)([O-])O[C@H]3O[C@H](CO)[C@@H](O)[C@H](O)[C@H]3O)[C@@H](O)[C@H]2O)c(=O)[nH]1
Right side:
- myricetin 3-O-[beta-D-glucosyl-(1->2)-alpha-L-rhamnoside] [myricetin 3-O-[β-D-glucosyl-(1→2)-α-L-rhamnoside](1−)]: CHEBI:144429; formula C27H29O17, charge -1; SMILES C[C@@H]1O[C@@H](Oc2c(-c3cc(O)c(O)c(O)c3)oc3cc([O-])cc(O)c3c2=O)[C@H](O[C@@H]2O[C@H](CO)[C@@H](O)[C@H](O)[C@H]2O)[C@H](O)[C@H]1O
- UDP [UDP(3−)]: CHEBI:58223; formula C9H11N2O12P2, charge -3; SMILES O=c1ccn([C@@H]2O[C@H](COP(=O)([O-])OP(=O)([O-])[O-])[C@@H](O)[C@H]2O)c(=O)[nH]1
- H(+) [hydron]: CHEBI:15378; formula H, charge 1; SMILES [H+]
Reaction SMILES (left to right): C[C@@H]1O[C@@H](OC2=C(C3=CC(O)=C(O)C(O)=C3)OC3=C(C2=O)C(O)=CC([O-])=C3)[C@H](O)[C@H](O)[C@H]1O.O=C1C=CN([C@@H]2O[C@H](COP(=O)([O-])OP(=O)([O-])O[C@H]3O[C@H](CO)[C@@H](O)[C@H](O)[C@H]3O)[C@@H](O)[C@H]2O)C(=O)N1>>C[C@@H]1O[C@@H](O/C2=C(\C3=CC(O)=C(O)C(O)=C3)OC3=C(C2=O)C(O)=CC([O-])=C3)[C@H](O[C@@H]2O[C@H](CO)[C@@H](O)[C@H](O)[C@H]2O)[C@H](O)[C@H]1O.O=C1C=CN([C@@H]2O[C@H](COP(=O)([O-])OP(=O)([O-])[O-])[C@@H](O)[C@H]2O)C(=O)N1.[H+]
Status: approved, chemically balanced.

Enzymes curated in Swiss-Prot (1 proteins, 1 organisms):
- Crocosmia x crocosmiiflora (Montbretia) (Crocosmia aurea x Crocosmia pottsii): UGT709G2, Myricetin 3-O-rhamnoside 1,2-glucosyltransferase UGT709G2 (A0A2Z5CV93; physiological direction left-to-right; experimental; PMID:29967287, PMID:31004005)

Literature: PMID:29967287
